conotoxin GI
Homo sapiens, Comparative Toxicogenomics Database, MeSH C029960

Effects on cell and tissue processes:
- conotoxin GI affects the reaction [Anabasine affects regulation of membrane potential], in Cell Line, Tumor (PMID 23603380)
- conotoxin GI affects the reaction [myosmine affects regulation of membrane potential], in Cell Line, Tumor (PMID 23603380)
